Curated chemical-gene interactions, Comparative Toxicogenomics Database
Organism: Rattus norvegicus

Interactions in context:
- 2-cyano-3-hydroxy-N-(4-(trifluoromethyl)phenyl)-2-hepten-6-ynamide inhibits the reaction [DHODH protein results in increased oxidation of the compound] (PMID 9776318)
- 2-cyano-3-hydroxy-N-(4-(trifluoromethyl)phenyl)-2-hepten-6-ynamide inhibits the reaction [Ubiquinone affects the reaction [DHODH protein results in increased oxidation of the compound]] (PMID 11248707)
- azastene inhibits the reaction [DHODH protein results in increased oxidation of the compound] (PMID 9776318)
- brequinar inhibits the reaction [DHODH protein results in increased metabolism of the compound] (PMID 9802339)
- brequinar inhibits the reaction [DHODH protein results in increased oxidation of the compound] (PMID 9776318)
- Ciprofloxacin inhibits the reaction [DHODH protein results in increased oxidation of the compound] (PMID 9776318)
- DHODH protein results in increased metabolism of the compound (PMID 9802339)
- DHODH protein results in increased oxidation of the compound (PMID 9776318)
- HR 325 inhibits the reaction [DHODH protein results in increased oxidation of the compound] (PMID 9776318)
- teriflunomide inhibits the reaction [DHODH protein results in increased metabolism of the compound] (PMID 9802339)
- teriflunomide inhibits the reaction [DHODH protein results in increased oxidation of the compound] (PMID 9776318)
- teriflunomide inhibits the reaction [Ubiquinone affects the reaction [DHODH protein results in increased oxidation of the compound]] (PMID 11248707)
- toltrazuril inhibits the reaction [DHODH protein results in increased oxidation of the compound] (PMID 9776318)
- Ubiquinone affects the reaction [DHODH protein results in increased oxidation of the compound] (PMID 11248707)
- X 910279 inhibits the reaction [DHODH protein results in increased oxidation of the compound] (PMID 9776318)
- X 910279 inhibits the reaction [Ubiquinone affects the reaction [DHODH protein results in increased oxidation of the compound]] (PMID 11248707)

Compound: 4,5-dihydroorotic acid (MeSH C004768)
